Pathway: AMP biosynthesis via salvage pathway
Organism: Rhodopseudomonas palustris (strain ATCC BAA-98 / CGA009)

Class: Purine metabolism

Sub-pathway: AMP from adenine
Step 1 of 1: Adenine phosphoribosyltransferase, gene apt (RPA4492), UniProt Q6N1B4, EC 2.4.2.7
  AMP + diphosphate = 5-phospho-alpha-D-ribose 1-diphosphate + adenine [RHEA:16609]
  Location: Cytoplasm
  Function: Catalyzes a salvage reaction resulting in the formation of AMP, that is energically less costly than de novo synthesis.
  Evidence for the pathway: by sequence model
